Possible Homo sapiens genes, matched automatically to the figure's text: MAPK3, MAPK14, MAPK1, MAPK11, MAPK13, MAPK12

Caption: After entering cancer cells via hENT1, Ara-C is phosphorylated to Ara-CTP, which enters the nucleus, and induces DNA strand breaks leading to apoptosis. On the other hand, Ara-C activates the MAPK-Mnk-eIF4E pathway by inducing the phosphorylation of Erk1/2, p38 and eIF4E, causing an increase in the expression of the anti-apoptotic protein Mcl-1. Resistance to Ara-C treatment is due to increased cancer cell survival which may linked to elevated Mcl-1 expression. Mnk inhibition blocks eIF4E phosphorylation, thereby reducing Mcl-1 protein synthesis and enhancing the anti-leukemic activity of Ara-C.
Paper: Inhibition of Mnk enhances apoptotic activity of cytarabine in acute myeloid leukemia cells. Peng Li, et al. Oncotarget. 2016 Aug 30;7(35):56811-56825. PMC5302954, F6
Pathway figure: Inhibition of Mnk enhances apoptotic activity of cytarabine in acute myeloid leukemia cells
